NKX2-4: pathway-derived functional interactions
Reactome functional interaction network. Organism: Homo sapiens.

- NKX2-4 is acted on by [expression control] MAFF, MAFK.